A compound

Properties
* Formula: C22H30O6
* Exact mass: 390.2042
* Mol weight: 390.47

Classification
* Phytochemical compounds > Terpenoids > Diterpenoids (C20) > Tiglianes

Name of this compound: Prostratin
KEGG compound C20197

Cross-references
* CAS: 60857-08-1
* PubChem: 163311940
* KNApSAcK: C00040076
* PDB-CCD: XYV[PDBj]
